Organism: Homo sapiens

Regulation collected from pathway and interaction resources:
AR (Androgen receptor) regulates transcription of [this gene product] [HTRIdb; PMID 20610535]
Binding partners, no direction known: MORN4 [HuRI, IntAct; PMID 25416956, 32296183]

Intercellular roles and location: intracellular

Target: BEND3
Identifier: Q5T5X7
Protein name: BEN domain-containing protein 3